MNXR174356: beta-D-fucoside fucohydrolase

Reaction: Beta-D-fucosides + H2O = RH + beta-D-fucose
Not balanced or not checked.
Compounds:
- Beta-D-fucosides (MNXM491857; seedM:cpd22451), C6H11O5*, charge 0, SMILES [*]O[C@@H]1O[C@H](C)[C@H](O)[C@H](O)[C@H]1O
- H2O (WATER; mnx:WATER), H2O, charge 0, SMILES [H]O[H]
- RH (MNXM681118; seedM:cpd28035), *, charge 0, SMILES [*]
- beta-D-fucose (MNXM7115; chebi:27442), C6H12O5, charge 0, SMILES C[C@H]1O[C@@H](O)[C@H](O)[C@@H](O)[C@H]1O
EC numbers: 3.2.1.38 (beta-D-fucosidase)

The same reaction in each source database:
- ModelSEED rxn17961 (beta-D-fucoside fucohydrolase; 3.2.1.38-RXN.c; beta-D-fucosidase; beta-fucosidase): H2O + Beta-D-fucosides = beta-D-Fucose + RH
